Candidate Homo sapiens genes, from OCR of the figure and alias matching: EIF2A, RNF4, CTNNB1

Caption: Protein stabilization is a feed-forward mechanism enhancing tumorigenesis. (A) In colon cancer activation of Wnt signaling results in the nuclear translocation of the β-catenin co-activator that together with TCF activates the transcription of c-Myc. c-Myc binds to the rnf4 gene and induces its expression. RNF4 protein in turn stabilizes both p(S45)-β-catenin and p(S62)-c-Myc and enhances their stability and transcriptional activity. In parallel, RNF4 stabilizes p(S51)eIF2α that is central for the activation of oncogenic translation including c-Myc and VEGF. (B) A similar mechanism operates in acute T-cell leukemia, where Notch pathway activation induces the nuclear accumulation of Notch intracellular domain protein (N-ICD) that binds to a c-Myc enhancer inducing c-Myc expression, that subsequently increases RNF4 expression. (C–E) Molecular details of kinases and site of phosphorylation of the indicated oncoproteins that prime for RNF4-dependent K11, K33 polyubiquitination and protein stabilization.
Paper: From the Evasion of Degradation to Ubiquitin-Dependent Protein Stabilization. Yamen Abu Ahmad, et al. Cells. 2021 Sep;10(9):2374. PMC8469536, F2
Pathway figure: From the Evasion of Degradation to Ubiquitin-Dependent Protein Stabilization
